Curated chemical-gene interactions, Comparative Toxicogenomics Database
Organism: Homo sapiens

The compound results in increased expression of mRNA:
- ESR1 (PMID 16406510)

The compound results in decreased expression of mRNA:
- ESR2 (PMID 16406510)

Compound: JK 1624F2-1 (MeSH C113642)
